Pathway figure: As a key downstream target of PI3K-mediated signaling pathway in response to extracellular stimuli such as growth factors through receptor tyrosine kinase (RTK), Akt plays an important role in regulation of diverse cellular processes
Paper: The Akt-associated microRNAs. Min Xu, et al. Cell Mol Life Sci. ;69(21):3601-3612. PMC3475760, F1
Candidate Homo sapiens genes, from OCR of the figure and alias matching: PDK1, PTEN, MDM2
Candidate Mus musculus genes, from OCR of the figure and alias matching: Pdk1, Pten, Mdm2

Caption: As a key downstream target of PI3K-mediated signaling pathway in response to extracellular stimuli such as growth factors through receptor tyrosine kinase (RTK), Akt plays an important role in regulation of diverse cellular processes. In this pathway, several key factors, such as PTEN, Foxo and p53, are the potential targets for microRNA silencing. At the same time, as transcription factors, Foxo and p53 are able to regulate microRNA expression.
